ORC5 (origin recognition complex, subunit 5)
Signalling relations curated in SPIKE. Organism: Homo sapiens.

- Member of: ORC:origin (complex); ORC (complex); Orc5:Orc3:Orc2:origin (complex)
- Interacts with: SLC25A15 [PMID 15232106]; MCM2 (Y2H) [PMID 15232106, 17145710]; CDC6 (Y2H) [PMID 15232106, 17145710]; ORC5 [PMID 15232106]; ORC5 [PMID 15232106]; ORC4 (Y2H) [PMID 15232106, 17145710]; CDC45 (Y2H) [PMID 15232106, 17145710]; ORC3 (Y2H) [PMID 15232106, 17145710]; CDC7 (Y2H) [PMID 15232106, 17145710]; SLC25A2 [PMID 15232106]; ORC1 (Y2H) [PMID 17145710]; MCM3 (Y2H) [PMID 15232106, 17145710]; MCM5 (Y2H) [PMID 15232106, 17145710]; ORC2 (Y2H) [PMID 17145710]; CDKN2A (Y2H) [PMID 15232106, 17145710]